MNXR163502: 16-methoxytabersonine,[reduced NADPH---hemoprotein reductase]:oxygen oxidoreductase (3-hydroxylating)

Reaction: 16-methoxytabersonine + [Reduced NADPH---hemoprotein reductase] + O2 = (3R)-1,2-didehydro-3-hydroxy-16-methoxy-2,3-dihydrotabersonine + [Oxidized NADPH---hemoprotein reductase] + H2O
Not balanced or not checked.
EC numbers: 1.14.14.50 (tabersonine 3-oxygenase)

The same reaction in each source database:
- KEGG R11810 (16-methoxytabersonine,[reduced NADPH---hemoprotein reductase]:oxygen oxidoreductase (3-hydroxylating)): 16-Methoxytabersonine + [Reduced NADPH---hemoprotein reductase] + Oxygen <=> (3R)-3-Hydroxy-16-methoxy-1,2-didehydro-2,3-dihydrotabersonine + [Oxidized NADPH---hemoprotein reductase] + H2O
